MNXR157147: Exchange of ThrMetArg

Reaction: Threonyl-Methionyl-Arginine [side 1] = Threonyl-Methionyl-Arginine [side 2]
Mass and charge balanced. Transport between compartments.
Compounds:
- Threonyl-Methionyl-Arginine (MNXM744913; biggM:thrmetarg), C15H31N6O5S, charge 1, SMILES CSCC[C@H](NC(=O)[C@H](N)[C@@H](C)O)C(=O)N[C@H](CCCNC(N)=[NH2+])C(=O)O

The same reaction in each source database:
- BiGG EX_thrmetarg_e (Exchange of ThrMetArg): Threonyl-Methionyl-Arginine [model boundary] = Threonyl-Methionyl-Arginine [extracellular]
